# C1QB
Organism: Homo sapiens
Identifier: P02746
Protein name: Complement C1q subcomponent subunit B

Regulation collected from pathway and interaction resources:
- C1QBP (Complement component 1 Q subcomponent-binding protein, mitochondrial) inhibits C1QB [SIGNOR; PMID 28018340]
- MBL2 (Mannose-binding protein C) acts on C1QB [Cellinker; PMID 11560994]
- Binding partners, no direction known: C1QA [HINT, HPRD, IntAct, Lit-BM-17, Wang; PMID 12960167, 18250442, 20548024, 21054788, 28325905, 29449492, 32849513, 7240]; C1QC [HINT, HPRD, SPIKE, Wang; PMID 12960167, 18250442, 20548024, 29449492, 32849513, 16189514]; C1R [HPRD, SPIKE, Wang; PMID 1370572, 16189514]; DEFA1B [HPRD, SPIKE; PMID 9444979, 16189514]; PTX3 [HPRD, InnateDB; PMID 12645945]

Intercellular roles and location: ecm, extracellular, plasma membrane, receptor, secreted